Reaction: H(+) (MNXM1) + 2-phenylacetaldehyde (MNXM473) + NADPH (MNXM738702) = 2-phenylethanol (MNXM2476) + NADP(+) (MNXM5)
Mass and charge balanced.
Compounds:
- H(+) (MNXM1; mnx:PROTON), H, charge 1, SMILES [H+]
- 2-phenylacetaldehyde (MNXM473; chebi:16424), C8H8O, charge 0, SMILES O=CCC1=CC=CC=C1
- NADPH (MNXM738702; chebi:57783), C21H26N7O17P3, charge -4, SMILES NC(=O)C1=CN([C@@H]2O[C@H](COP(=O)([O-])OP(=O)([O-])OC[C@H]3O[C@@H](N4C=NC5=C4N=CN=C5N)[C@H](OP(=O)([O-])[O-])[C@@H]3O)[C@@H](O)[C@H]2O)C=CC1
- 2-phenylethanol (MNXM2476; chebi:49000), C8H10O, charge 0, SMILES OCCC1=CC=CC=C1
- NADP(+) (MNXM5; chebi:58349), C21H25N7O17P3, charge -3, SMILES NC(=O)C1=CC=C[N+]([C@@H]2O[C@H](COP(=O)([O-])OP(=O)([O-])OC[C@H]3O[C@@H](N4C=NC5=C4N=CN=C5N)[C@H](OP(=O)([O-])[O-])[C@@H]3O)[C@@H](O)[C@H]2O)=C1

The same reaction in each source database:
- BiGG: Nicotinamide adenine dinucleotide phosphate + 2 phenylethanol C8H10O = H+ + Nicotinamide adenine dinucleotide phosphate - reduced + Phenylacetaldehyde
- MetaCyc: 2-phenylethanol + NADP+ <= phenylacetaldehyde + NADPH + H+
- Rhea: 2-phenylacetaldehyde + NADPH + H(+) = 2-phenylethanol + NADP(+)
- SABIO-RK: H+ + NADPH + Phenylacetaldehyde = NADP+ + Phenylethyl alcohol
- ModelSEED: NADPH + H+ + alpha-Tolualdehyde = NADP + 2-phenylethanol

Names: Aldehyde dehydrogenase 2 phenylethanol NADP; phenylacetaldehyde reductase; RXN-13536.c; aldehyde dehydrogenase (2-phenylethanol, NADP); aldose reductase
EC numbers: 1.1.1; 1.1.1.-; 1.1.1.21 (aldose reductase)
Source identifiers: BiGG ALCD25yi, MetaCyc RXN-13536, Rhea 63736, SABIO-RK 10807, ModelSEED rxn13226
MetaNetX MNXR95723
